60S APC containing complex

Organism: Homo sapiens

Subunits:
Adenomatous polyposis coli protein (APC, UniProt P25054). Tumor suppressor. Promotes rapid degradation of CTNNB1 and participates in Wnt signaling as a negative regulator. APC activity is correlated with its phosphorylation state. Activates the GEF activity of SPATA13 and ARHGEF4. Plays a role in hepatocyte growth factor (HGF)-induced cell migration. Required for MMP9 up-regulation via the JNK signaling pathway in colorectal tumor cells. Acts as a mediator of ERBB2-dependent stabilization of microtubules at the cell cortex. It is required for the localization of MACF1 to the cell membrane and this localization of MACF1 is critical for its function in microtubule stabilization.
Ras GTPase-activating-like protein IQGAP1 (IQGAP1, UniProt P46940). Binds to activated CDC42 but does not stimulate its GTPase activity. It associates with calmodulin. Could serve as an assembly scaffold for the organization of a multimolecular complex that would interface incoming signals to the reorganization of the actin cytoskeleton at the plasma membrane. May promote neurite outgrowth
Tubulin alpha-1B chain (TUBA1B, UniProt P68363). Tubulin is the major constituent of microtubules. It binds two moles of GTP, one at an exchangeable site on the beta chain and one at a non-exchangeable site on the alpha-chain